# protein phosphatase 1M
KEGG ortholog K17507
Symbol: PPM1M, PP2CE
EC: 3.1.3.16

## Functional classification
  KEGG Orthology (KO) > Brite Hierarchies > Protein families: metabolism > Protein phosphatases and associated proteins
  Enzymes > 3. Hydrolases > 3.1  Acting on ester bonds > 3.1.3  Phosphoric-monoester hydrolases > 3.1.3.16  protein-serine/threonine phosphatase
  Protein phosphatases and associated proteins > Protein serine/threonine phosphatases > Mg2+- or Mn2+- dependent protein phosphatases (PPMs) > PPM1 phosphatases (PP2C)

## Genes in model organisms
  Homo sapiens (human): PPM1M
  Mus musculus (house mouse): Ppm1m
  Rattus norvegicus (rat): Ppm1m

## Cross-references
  GO: 0004722

## References
  Komaki K et al. Molecular cloning of PP2Ceta, a novel member of the protein phosphatase 2C family. Biochim Biophys Acta 1630:130-7 (2003) PMID:14654243
